MetaCyc pathway class: Entner-Duodoroff Pathways

ModelSEED biochemistry holds 24 reactions in this class.

Broader classes: Sugar Degradation; Carbohydrate Degradation; Generation of Precursor Metabolite and Energy; Degradation/Utilization/Assimilation

Pathways whose reactions all fall in this class (4):
- Entner-Doudoroff pathway I (11 reactions)
- Entner-Doudoroff pathway II (non-phosphorylative) (14 reactions)
- Entner-Doudoroff pathway III (semi-phosphorylative) (12 reactions)
- Entner-Doudoroff shunt (2 reactions)